MNXR162869: Triacylglycerol acylhydrolase (18:1(9Z)/16:0/16:1(9Z))

Reaction: Triacylglycerol (18:1(9Z)/16:0/16:1(9Z)) + H2O = (9Z)-hexadecenoate + 1,2-Diacyl-sn-glycerol (1-(9Z)-octadecenoyl,2-hexadecanoyl, 18:1(9Z)/16:0)
Not balanced or not checked.
Compounds:
- Triacylglycerol (18:1(9Z)/16:0/16:1(9Z)) (MNXM1094215; biggM:tag1819Z1601619Z)
- H2O (WATER; mnx:WATER), H2O, charge 0, SMILES [H]O[H]
- (9Z)-hexadecenoate (MNXM1107900; chebi:32372), C16H29O2, charge -1, SMILES CCCCCC/C=C\CCCCCCCC(=O)[O-]
- 1,2-Diacyl-sn-glycerol (1-(9Z)-octadecenoyl,2-hexadecanoyl, 18:1(9Z)/16:0) (MNXM146745; biggM:12dgr1819Z160)

The same reaction in each source database:
- BiGG TAGAH_OLE_PALM_HDE_c (Triacylglycerol acylhydrolase (18:1(9Z)/16:0/16:1(9Z))): H+ + Hexadecenoate (n-C16:1) + 1,2-Diacyl-sn-glycerol (1-(9Z)-octadecenoyl,2-hexadecanoyl, 18:1(9Z)/16:0) = H2O H2O + Triacylglycerol (18:1(9Z)/16:0/16:1(9Z))
